MNXR120554: (-)-cyclopenine synthase

Reaction: 2-oxoglutarate (MNXM1368744) + (Z)-4'-methoxydehydrocyclopeptine (MNXM164276) + O2 (MNXM735438) = CO2 (MNXM13) + (-)-4'-methoxycyclopenine (MNXM163929) + succinate (MNXM25)
Mass and charge balanced.
Compounds:
- 2-oxoglutarate (MNXM1368744; chebi:16810), C5H4O5, charge -2, SMILES O=C([O-])CCC(=O)C(=O)[O-]
- (Z)-4'-methoxydehydrocyclopeptine (MNXM164276; chebi:193538), C18H16N2O3, charge 0, SMILES COC1=CC=C(/C=C2/C(=O)NC3=C(C=CC=C3)C(=O)N2C)C=C1
- O2 (MNXM735438; chebi:15379), O2, charge 0, SMILES O=O
- CO2 (MNXM13; chebi:16526), CO2, charge 0, SMILES O=C=O
- (-)-4'-methoxycyclopenine (MNXM163929; chebi:193535), C18H16N2O4, charge 0, SMILES COC1=CC=C([C@H]2O[C@]23C(=O)NC2=CC=CC=C2C(=O)N3C)C=C1
- succinate (MNXM25; chebi:30031), C4H4O4, charge -2, SMILES O=C([O-])CCC(=O)[O-]
EC numbers: 1.14.11.81 ((-)-cyclopenine synthase)

The same reaction in each source database:
- MetaCyc RXN-16981: 4'-methoxydehydrocyclopeptine + 2-oxoglutarate + dioxygen => (-)-4'-methoxycyclopenine + succinate + CO2
- Rhea 74475: (Z)-4'-methoxydehydrocyclopeptine + 2-oxoglutarate + O2 = (-)-4'-methoxycyclopenine + succinate + CO2
- ModelSEED rxn43696: O2 + 2-Oxoglutarate + 4'-methoxydehydrocyclopeptin = CO2 + Succinate + (-)-4'-methoxycyclopenin
